A pathway in Bos taurus.

Interactions:
- (Troglitazone, Cyclosporin, Digoxin, Clarithromyci, Erythromycin, Silybin, Glyburide) inhibits (SLC51A, SLC51B)
- (Troglitazone, Cyclosporin, Digoxin, Clarithromyci, Erythromycin, Silybin, Glyburide) inhibits ABCB1
- ABCB1 leads to (BA-R, Phospholipids)
- (Glycocholic acid, Taurocholic acid, Bilirubin, Isoursodeoxycholic acid) leads to Bile acids (inhibited by Deoxycholic acid, (Troglitazone, Cyclosporin, Digoxin, Clarithromyci, Erythromycin, Silybin, Glyburide))
- Bile acids is converted to (BA-R, Phospholipids) (inhibited by (Clozapine, Methylprednisolone, Cimetidine))
- Bile acids leads to (NR1H4, VDR, NR1I3, NR1I2) (dashed line)
- Cholesterol leads to Bile acids (with CYP7A1)
- (Chlorpromazine, Ezetimibe, Tetrahydrocortisone, Tacrolimus, Trabectedin, Phomin, Colchicine, Ranitidine, Oxiglutatione) inhibits ABCB1
- NR1H4 [nucleus] inhibits (SLCO1B1 (SLCO1B2), SLC10A1)
- NR1H4 [nucleus] leads to (SULT2A1 (LOC514658), CYP3A4, BAAT (ACNAT))
- NR1H4 [nucleus] inhibits CYP7A1
- VDR [nucleus] leads to (SULT2A1 (LOC514658), CYP3A4, BAAT (ACNAT))
- VDR [nucleus] inhibits CYP7A1
- NR1I2 [nucleus] leads to ABCB11
- NR1I2 [nucleus] leads to ABCC2
- NR1I2 [nucleus] inhibits CYP7A1
- NR1I3 [nucleus] leads to (SULT2A1 (LOC514658), CYP3A4, BAAT (ACNAT))
- NR1I3 [nucleus] leads to ABCC2
- NR1I3 [nucleus] leads to ABCC3
- NR1I3 [nucleus] leads to ABCB1

Genes and proteins (17): SLCO1B2, LOC514658, CYP3A4, SLC10A1, CYP7A1, ACNAT, ABCB1, NR1H4, SLC51A, VDR, NR1I3, NR1I2, SLC51B, ABCC4, ABCB11, ABCC3, ABCC2

Metabolites: Chlorpromazine (PubChem-compound 2726), Bile acids (CHEBI:3098), Ezetimibe (PubChem-compound 150311), Troglitazone (PubChem-compound 5591), Cholesterol (HMDB0000067), BA-R, Tetrahydrocortisone (HMDB0000903), Cyclosporin (PubChem-compound 5284373), Glycocholic acid (HMDB0000138), Clozapine (PubChem-compound 135398737), Taurocholic acid (HMDB0000036), Bilirubin (HMDB0000054), Isoursodeoxycholic acid (HMDB0000686), Deoxycholic acid (HMDB0000626), Methylprednisolone (PubChem-compound 6741), Cimetidine (PubChem-compound 2756), Phospholipids (CHEBI:16247), Digoxin (HMDB0001917), Clarithromyci (PubChem-compound 84029), Erythromycin (PubChem-compound 12560), Silybin (PubChem-compound 31553), Glyburide (PubChem-compound 3488), Tacrolimus (PubChem-compound 445643), Trabectedin (PubChem-compound 108150), Phomin (PubChem-compound 5311281), Colchicine (PubChem-compound 6167), Ranitidine (HMDB0001930), Oxiglutatione (PubChem-compound 65359)

This is the pathway: Drug induction of bile acid pathway
Bos taurus pathway, WikiPathways WP3253
This pathway was inferred from Homo sapiens pathway WP2289 with a 88.0% conversion rate.
Classified as: drug pathway; bile acid signaling pathway; hepatocyte

Diagram labels: Hepatic uptake; Conjugation; Secretion; Synthesis; Bile; Sensing; Metabolites; Bile duct; Hepatocyte
References:
- NGP E-Magazine (2012) Mechanistic Disease Modeling http://www.ngpharma.com/article/Mechanistic-Disease-Modeling/.